Scheme of mannose metabolism in MPI deficient cell
Consensus guideline for the diagnosis and management of mannose phosphate isomerase-congenital disorder of glycosylation. Anna Čechová, et al. J Inherit Metab Dis. ;43(4):671-693. PMC7574589, F1

Scheme of mannose metabolism in MPI deficient cell. A, MPI deficiency causes metabolic block in endogenous pathway generating mannose. Under normal diet, the exogenous mannose is not sufficient to maintain normal intracellular mannose levels (less than 10 μmol/L in MPI-CDG patients compared to 50-100 μmol/L in healthy individuals) and results in protein N-hypoglycosylation. B, The enzymatic block can be bypassed by mannose therapy. Serum mannose level over 200 μmol/L normalises the protein glycosylation. However, the excessive mannose substitution can cause the intracellular energy failure induced by Man-6-P accumulation. The Man-6-P inhibits the HK, PGI, and Glc-6-P dehydrogenase activity, decreases level of glycolysis, causes depletion of intracellular ATP and subsequent energy failure. ADP, adenosine diphosphate; ATP, adenosine triphosphate; ER, endoplasmic reticulum; Fru-6-P, fructose-6-phosphate; HK, hexokinase; G6PD, glucose-6-phosphate dehydrogenase; GDP-Man, Guanosine diphosphate-mannose; Glc, glucose; Glc-1-P, glucose-1-phosphate; Glc-6-P, glucose-6-phosphate; Man, mannose; Man-1-P, mannose-1-phosphate; Man-6-P, mannose-6-phosphate; MPI, mannose phosphate isomerase; PGI, phosphoglucose isomerase; PGM1, phosphoglucomutase 1; PMM2, phosphomannomutase 2

Possible Homo sapiens genes, matched automatically to the figure's text: GLC1P, PGM1, APP, G6PD, MPI, PMM2
